Reduction of L-Dopaquinone
Key event 1628, AOP-Wiki

Level of organisation: Cellular
Upstream events: Inhibition of tyrosinase
Downstream events: Reduction in melanin level

Part of:
- Inhibition of tyrosinase leads to decreased population in fish (AOP 292, as key event)